OptFlux repository model iTT548: Exchange Reactions
Organism: an organism that the file does not name
72 reactions.

- 0.1582 L-Aspartate + 0.2696 L-Glutamate + 0.2076 L-Serine + 0.0375 L-Histidine + 0.4716 Glycine + 0.1531 L-Threonine + 0.3231 L-Arginine + 0.5434 L-Alanine + 0.1052 L-Tyrosine + 0.1668 L-Valine + 0.1322 L-Phenylalanine + 0.0593 L-Isoleucine + 0.3744 L-Leucine + 0.1337 L-Lysine + 0.2898 L-Proline + 0.1582 L-Asparagine + 0.0134 L-Cysteine + 0.2714 L-Glutamine + 0.0224 L-Methionine + 0.0654 L-Tryptophan + 0.011 UDP-N-acetylmuramate + 0.011 UDP-N-acetyl-D-glucosamine + 0.011 D-Glutamate + 0.011 L-Ornithine + 0.0259 D-Alanine + 0.0098 Deoxythymidine triphosphate + 0.0223 2'-Deoxyguanosine 5'-triphosphate (dGTP) + 0.0223 Deoxycytidine 5'-triphosphate (dCTP) + 0.0098 Deoxyadenosine 5'-triphosphate (dATP) + 0.0586 Cytidine 5'-triphosphate (CTP) + 0.1455 Guanosine 5'-triphosphate (GTP) + 0.0976 Uridine 5'-triphosphate (UTP) + 0.01095 monoglucosyl-1,2 diacylglycerol + 0.0091 diglucosyl-1,2 diacylglycerol + 0.1113 Thermozeaxanthin + 0.0031 Phosphatidylethanolamine + 0.0022 phosphatidylglycerol + 0.0066 1-phosphatidyl-inositol + 0.0012 cardiolipin + 0.0404 N-acylphosphoethanolamine + 59.81 Adenosine 5'-triphosphate (ATP) -> 59.81 Adenosine 5'-diphosphate (ADP) + 59.81 Orthophosphate + 0.3659 Diphosphate in the cytoplasm. Biomass reaction (70 C), no gene assigned.
Boundary reactions, extracellular, both ways: D-Glucose; Water; Oxygen; Orthophosphate; Ferrous ion; Sulfite; Ammonia; Magnesium; Hydron.
Boundary reactions, extracellular, leaves the system: Sulfate; Carbon dioxide; Acetate; D-Alanyl-D-alanine; L-Arginine; L-Asparagine; Citrate; Ethanol; D-Fructose 1-phosphate; L-Fuculose 1-phosphate; D-Fructose; Fumarate; alpha-D-Glucosamine 1-phosphate; D-Glucosamine 6-phosphate; Glycolaldehyde; D-Glutamate; Glycolate; D-Glycerate; Glycerol; Glycine; Hydrogen sulfide; L-Homocysteine; L-Isoleucine; L-Lysine; L-Malate; Maltose; Isomaltose; D-Mannose 1-phosphate; D-Mannose 6-phosphate; D-Mannose; L-Phenylalanine; L-Proline; D-Ribose; D-Sorbitol; L-Serine; Succinate; Sucrose; L-Alanine; L-Aspartate; L-Cysteine; L-Glutamate; L-Methionine; L-Threonine; L-Leucine; L-Tryptophan; L-Tyrosine; L-Valine; Bicarbonate; L-Lactate; Trehalose; Heme; D-Gluconate; Cellobiose; Paltinose; D-Galactose; polyhydroxybutyrate; Polyhydroxyvalerate; Polyhydroxyoctanoate; Polyhydroxydecanoate; Polyhydodroxydecanoate; Lactose; Stachyose.